TWIST1 (Homo sapiens): relations recorded in PhosphoSitePlus

TWIST1 has its phosphorylation controlled by AKT1 [PMID 20400976, 26759241, 32179550]; CSNK2A1 [PMID 21559372]; MAPK1 [PMID 21502402, 22617229, 24719451, 25850435, 26959880, 26975371 and 4 more]; MAPK14 [PMID 21502402, 22617229, 24719451, 25850435, 26959880, 26975371 and 4 more]; MAPK3 [PMID 21502402, 22617229, 24719451, 25850435, 26959880, 26975371 and 4 more]; MAPK8 [PMID 21502402, 22617229, 24719451, 25850435, 26959880, 26975371 and 4 more]; PRKCA [PMID 23749302, 30733340].